Pathway figure: MRC and TCA cycles
Paper: The Interplay between Dysregulated Metabolism and Epigenetics in Cancer. Mahmoud Adel Bassal, et al. Biomolecules. 2023 Jun;13(6). PMC10296273, F9
Text mining of the figure suggests these Homo sapiens genes: SARDH, SDHB, SORD, SDS, BRCA2, FANCD2, PSEN1, MTG1, OGDH, MDH2, WDTC1, IDH1, IDH2, KLK15, PDP1, DLAT, DLD, PDHA1, PDHA2, PDHB, PDHX, ATP8A2

Caption: The MRC and TCA cycles. The MRC and TCA are tightly coupled. Metabolites from both pathways feed into each other to maintain function. Mutations in both the MRC and TCA have been identified in numerous cancers with established links of said mutations being tumor inducing
